MNXR185150: reaction in the MetaNetX namespace

Reaction: 20-dihydro-chaetoglobosin A + 2 Flavin + 2 H2O = prochaetoglobosin IV + 2 Reduced flavin + 2 O2
Not balanced or not checked.
Compounds:
- 20-dihydro-chaetoglobosin A (MNXM1104975; metacycM:CPD-17432), C32H38N2O5, charge 0, SMILES C/C1=C\[C@@H](C)C/C=C/[C@H]2[C@@H]3O[C@]3(C)[C@@H](C)[C@H]3[C@H](CC4=CNC5=CC=CC=C45)NC(=O)[C@]32C(=O)/C=C/[C@H](O)[C@@H]1O
- Flavin (MNXM729101; seedM:cpd11630), C12H9N4O2*, charge 0, SMILES [*]N1C2=CC(C)=C(C)C=C2N=C2C(=O)NC(=O)N=C21
- H2O (WATER; mnx:WATER), H2O, charge 0, SMILES [H]O[H]
- prochaetoglobosin IV (MNXM1105044; metacycM:CPD-17431), C32H38N2O3, charge 0, SMILES C/C1=C\[C@@H](C)C/C=C/[C@H]2[C@@H]3O[C@]3(C)[C@@H](C)[C@H]3[C@H](CC4=CNC5=CC=CC=C45)NC(=O)[C@]32C(=O)/C=C/CC1
- Reduced flavin (MNXM728242; seedM:cpd21035), C12H11N4O2*, charge 0, SMILES [*]N1C2=CC(C)=C(C)C=C2NC2C(=O)NC(=O)N=C21
- O2 (MNXM735438; chebi:15379), O2, charge 0, SMILES O=O

The same reaction in each source database:
- ModelSEED rxn43434: 2 O2 + 2 Reduced flavin + prochaetoglobosin IV = 2 H2O + 2 H+ + 2 Flavin + 20-dihydro-chaetoglobosin A
